THAP11 mutation
KEGG variant 57215v1, Homo sapiens
Type: Loss of function
Gene: THAP11  THAP domain containing 11

Variations:
mutations; OmimVar: 609119

Networks:
Cobalamin transport and metabolism (nt06538)

Diseases:
Spinocerebellar ataxia (SCA) (H00063)
Methylmalonic aciduria and homocystinuria (H02221)

References:
Quintana AM et al. Mutations in THAP11 cause an inborn error of cobalamin metabolism and developmental abnormalities. Hum Mol Genet 26:2838-2849 (2017) doi:10.1093/hmg/ddx157
Tan D et al. CAG Repeat Expansion in THAP11 Is Associated with a Novel Spinocerebellar Ataxia. Mov Disord 38:1282-1293 (2023) doi:10.1002/mds.29412
